Regulator: SOX3 (SRY-box transcription factor 3)
Species: Homo sapiens
Database: CollecTRI2
Regulator class: DNA-binding transcription factor
Content: signed links from curated resources and from text mining of abstracts (ExTRI2); counts in brackets are statements of an increase or a decrease

Activated targets (22):
- PCNA (proliferating cell nuclear antigen): ExTRI2; PMID 29484385
- TWIST1 (twist family bHLH transcription factor 1): ExTRI2; PMID 29484385
- VEGFC (vascular endothelial growth factor C): ExTRI2; PMID 28670361
- ALK (ALK receptor tyrosine kinase): ExTRI2; PMID 34214505
- VIM (vimentin): ExTRI2; PMID 28618953
- SOX2 (SRY-box transcription factor 2): GEREDB; PMID 18992330
- GMNN (geminin DNA replication inhibitor): GEREDB; PMID 18992330
- CASP9 (caspase 9): ExTRI2; PMID 36175695
- SHH (sonic hedgehog signaling molecule): ExTRI2; PMID 22421044
- VEGFD (vascular endothelial growth factor D): ExTRI2; PMID 28670361
- CASP8 (caspase 8): ExTRI2; PMID 36175695
- CRIPTO3 (cripto, EGF-CFC family member 3): ExTRI2; PMID 29132362
- CCND1 (cyclin D1): ExTRI2; PMID 29484385
- ELAVL3 (ELAV like RNA binding protein 3): ExTRI2; PMID 34214505
- SNAI1 (snail family transcriptional repressor 1): ExTRI2 (5 up, 0 down); PMID 28335789, 29484385
- DBX1 (developing brain homeobox 1): ExTRI2; PMID 24751947
- CDC25A (cell division cycle 25A): ExTRI2; PMID 29484385
- MMP9 (matrix metallopeptidase 9): ExTRI2 (2 up, 0 down); PMID 32363730, 29484385
- CYP19A1 (cytochrome P450 family 19 subfamily A member 1): ExTRI2, GEREDB, NTNU Curated (5 up, 0 down); PMID 19481139, 18996493
- SOX9 (SRY-box transcription factor 9): ExTRI2 (3 up, 0 down); PMID 21183788, 31760386, 22678921, 9662834
- CASP3 (caspase 3): ExTRI2; PMID 36175695
- SOX2-OT (SOX2 overlapping transcript): ExTRI2; PMID 29132362, 33294436

Repressed targets (12):
- BAX (BCL2 associated X, apoptosis regulator): ExTRI2 (1 up, 1 down); PMID 29484385, 36175695
- BCL2 (BCL2 apoptosis regulator): ExTRI2 (1 up, 1 down); PMID 29484385, 36175695
- CDH1 (cadherin 1): ExTRI2 (0 up, 2 down); PMID 28618953, 29484385
- FGF3 (fibroblast growth factor 3): NTNU Curated; PMID 23469052
- FGF8 (fibroblast growth factor 8): NTNU Curated; PMID 23469052
- HESX1 (HESX homeobox 1): ExTRI2; PMID 24346842
- HSPA6 (heat shock protein family A (Hsp70) member 6): ExTRI2 (1 up, 1 down); PMID 37749917
- LMX1B (LIM homeobox transcription factor 1 beta): GEREDB; PMID 20043898
- NEUROG3 (neurogenin 3): ExTRI2 (1 up, 1 down); PMID 32317665, 33166488, 15893302, 21248142
- OLIG2 (oligodendrocyte transcription factor 2): ExTRI2; PMID 37894405
- POU5F1 (POU class 5 homeobox 1): ExTRI2, GEREDB (0 up, 2 down); PMID 15893302
- TGIF1 (TGFB induced factor homeobox 1): ExTRI2; PMID 22293114

Targets with no sign in the literature, given a positive sign by the database's default rules (4):
- ESM1 (endothelial cell specific molecule 1): ExTRI2; PMID 31073279
- PDCD1 (programmed cell death 1): ExTRI2; PMID 27789799
- SIX6 (SIX homeobox 6): ExTRI2; PMID 22561201
- SRY (sex determining region Y): ExTRI2; PMID 19902333, 10601652
